PPP2R3C (protein phosphatase 2, regulatory subunit B, gamma)
Signalling relations curated in SPIKE. Organism: Homo sapiens.

Member of: PP2A-R (family)